# Cntfr+Lifr+Il6st
Organism: Mus musculus

Ligands in cell-cell communication lists:
Clcf1 (Cardiotrophin-like cytokine factor 1): listed by CellChatDB v2; LIFR signalling; secreted signaling; KEGG: mmu04060
Cntf (Ciliary neurotrophic factor): listed by CellChatDB v2; LIFR signalling; secreted signaling; KEGG: mmu04060